Glycerol degradation via glycerol kinase pathway in Staphylococcus aureus (strain JH1)

Class: Polyol metabolism

Sub-pathway: sn-glycerol 3-phosphate from glycerol
Step 1 of 1: Glycerol kinase, gene glpK (SaurJH1_1385), UniProt A6U1B8, EC 2.7.1.30
  glycerol + ATP = sn-glycerol 3-phosphate + ADP + H(+) [RHEA:21644]
  Regulation: Activated by phosphorylation and inhibited by fructose 1,6-bisphosphate (FBP).
  Evidence for the pathway: by sequence model
